MNXR187083: reaction in the MetaNetX namespace

Reaction: UDP (MNXM1102128) + urolithin A 3-O-glucuronide (MNXM728484) = UDP-alpha-D-glucuronate (MNXM1104890) + Urolithin A (MNXM88594)
Mass and charge balanced.
EC numbers: 2.4.1

The same reaction in each source database:
- MetaCyc RXN-19225: UDP-alpha-D-glucuronate + urolithin A => UDP + urolithin A 3-O-glucuronide + H+
- ModelSEED rxn46802: UDPglucuronate + 3,8-dihydroxy-urolithin = UDP + urolithin A 3-O-glucuronide
